Organism: Homo sapiens

Regulation collected from pathway and interaction resources:
- AR (Androgen receptor) regulates transcription of [this gene product] [HTRIdb; PMID 20610535]
- E2F4 (Transcription factor E2F4) regulates transcription of [this gene product] [HTRIdb; PMID 17531812]
- Binding partners, no direction known: ZW10 [BioGRID, HINT, SPIKE; PMID 11146660, 20462495, 35373361, 17145710]; ZWILCH [DIP, HINT, HPRD; PMID 20462495, 35373361, 12686595]

Intercellular roles and location: intracellular

Target: KNTC1
Identifier: P50748
Protein name: Kinetochore-associated protein 1